Pathway: heme O biosynthesis
Organism: Polaromonas naphthalenivorans (strain CJ2)

Class: Porphyrin-containing compound metabolism

Sub-pathway: heme O from protoheme
Step 1 of 1: Protoheme IX farnesyltransferase, gene ctaB (Pnap_0887), UniProt A1VKM6, EC 2.5.1.141
  heme b + (2E,6E)-farnesyl diphosphate + H2O = Fe(II)-heme o + diphosphate [RHEA:28070]
  Location: Cell inner membrane; Multi-pass membrane protein
  Evidence for the pathway: by sequence model
